SynGO synapse annotation of Arhgap33
Organism: Mus musculus
Type: Gene Ontology causal activity model
Rationale: "To investigate the effects of SNX26 on dendritic spine formation, cultured hippocampal neurons at DIV 13 were co-transfected with GFP or GFP-SNX26 and with mCherry empty vector (23) and then fixed at DIV 14. SNX26 overexpression induced an ~38.2% decrease in total dendritic protrusions. ... To identify which domain(s) of SNX26 may be responsible for the observed effects, neurons were co-transfected with mCherry and various deletion mutants of SNX26. Among the mutants, only the RhoGAP domain showed effects similar to those of SNX26 FL (Fig. 6), indicating that the RhoGAP domain is responsible for the effects of SNX26 on dendritic spine formation. This was confirmed by results from a GAP-defective mutant of SNX26 (R350I), which showed a comparable level of dendritic spine development to that in the control group (Fig. 7).". Experimental description: M&M: the overexpressed GFP-SNX26 used in Figure 5 was mouse species; "The efficiency of shRNAs was tested on protein levels of GFP-tagged mouse SNX26 (GFP-mSNX26)" antibody: SNX26 (Abcam). Anti-SNX26 mouse antibody was provided by Dr. Tadashi Yamamoto (University of Tokyo).
Gene products: Arhgap33

Annotated activities:
1. activity of Arhgap33 [PMID 24003235]
   part of: regulation of postsynapse assembly (occurs in glutamatergic synapse (part of hippocampal formation)) [PMID 24003235]